AMP biosynthesis via salvage pathway in Thermosynechococcus vestitus (strain NIES-2133 / IAM M-273 / BP-1)

Class: Purine metabolism

Sub-pathway: AMP from ADP
Step 1 of 1: Adenylate kinase, gene adk (tlr0100), UniProt Q8DML4, EC 2.7.4.3
  AMP + ATP = 2 ADP [RHEA:12973]
  Location: Cytoplasm
  Evidence for the pathway: by sequence model

Sub-pathway: AMP from adenine
Step 1 of 1: Adenine phosphoribosyltransferase, gene apt (tlr2338), UniProt Q8DGH9, EC 2.4.2.7
  AMP + diphosphate = 5-phospho-alpha-D-ribose 1-diphosphate + adenine [RHEA:16609]
  Location: Cytoplasm
  Function: Catalyzes a salvage reaction resulting in the formation of AMP, that is energically less costly than de novo synthesis.
  Evidence for the pathway: by sequence model
